# Hyoscyamine Drug Metabolism Action Pathway (SMP0142881)

Organism: Homo sapiens
Category: Drug Action

## Compounds and other labels in the diagram
Hyoscyamine